MNXR202777: reaction in the MetaNetX namespace

Reaction: 9-hydroxy-octadecanoate + 1,2,3-tri-(9Z,12Z)-octadecadienoylglycerol = 9-(9Z,12Z-octadecadienoyloxy)-octadecanoate + 1,3-di-(9Z,12Z)-octadecadienoylglycerol
Mass and charge balanced.

The same reaction in each source database:
- Rhea 77939: 1,2,3-tri-(9Z,12Z)-octadecadienoylglycerol + 9-hydroxy-octadecanoate = 1,3-di-(9Z,12Z)-octadecadienoylglycerol + 9-(9Z,12Z-octadecadienoyloxy)-octadecanoate
